# (Gal)2 (Glc)1 (GlcNAc)1 (Neu5Ac)1 (Cer)1
KEGG glycan G05349

[Properties]
* Mass: 980.9 (Cer)
* Composition: (Gal)2 (Glc)1 (GlcNAc)1 (Neu5Ac)1 (Cer)1

[Cross-references]
* CCSD
* GlyTouCan: G65467NS
* JCGGDB: JCGG-STR001322
